Possible mechanism by which BMPs and estrogen regulate GNRH production by GT1-7 cells
Regulation of GNRH production by estrogen and bone morphogenetic proteins in GT1-7 hypothalamic cells. Hiroyuki Otani, et al. J Endocrinol. ;203(1):87-97. PMC2768486, Figure 10

A possible mechanism by which BMPs and estrogen regulate GNRH production by GT1-7 cells. Estradiol suppresses GNRH production by inhibiting ERK1/ERK2 pathway via ER. In this feedback system between estradiol and GNRH production, BMP2 and BMP4 downregulate estrogen effects by attenuating estrogen-ERK signaling and ERα and ERβ expression. In contrast, BMP6 and BMP7 directly stimulate Gnrh transcription, GNRH production, and GNRH release via increased expression of α1E-subunit of R-type calcium channel, which is critical for GNRH secretion. A new interaction of BMPs and ER action may be involved in controlling hypothalamic GNRH production and secretion in an autocrine/paracrine mechanism.

Automatic matches of the figure's words to Homo sapiens gene names (unchecked): ACTR2, BMP6, BMP7, BMP4, BMP2
